Caption: (A) Macrophages perpetuate activation and recruitment via complement and FcγR pathways. DSA crosslinking of HLA on endothelium results in P-selectin mobilization to the cell surface, and provides a binding platform for C1q (1). Classical complement activation produces C5a (2), which has two functions: (i) C5a recruits monocytes to activated EC, which tether to P-selectin via PSGL-1, promoting graft infiltration and differentiation into macrophages (3); and (ii) C5a may act on intragraft CD68+ macrophages and induce FcγR expression (4). These cells can recognize immune complexes (IC) via FcγR, which can upregulate C5a production (5). Newly synthesized C5a may signal in either an autocrine (6a) or paracrine (6b) fashion, mediating further activation of intragraft macrophages and recruitment and activation of monocytes from the periphery, respectively. (B) Recent studies have identified a novel role for endothelial cells and complement in antigen presentation and stimulation of allogeneic T cells. Under inflammatory conditions (such as IFNγ activation) endothelial cells express HLA class II as well as ICAM-1, VCAM-1 and IL-6, molecules that are critical for promoting allo CD4 T cell proliferation (4) and differentiation into Th17 and Treg subsets. Preliminary work has shown that HLA antibodies modulate endothelial alloimmunogenicity through activation of the classical complement pathway (1) resulting in deposition of sublytic MAC (2). MAC triggers non-canonical NFκB signaling leading to inflammatory gene expression (3) and stimulation of allogeneic CD4 T cells (4). T cells also express receptors for complement split products C3a and C5a, which provide costimulatory signals and augment T cell proliferation. Therefore, it is likely that the presence of these anaphylatoxins at the endothelial-T cell interface might enhance T cell alloimmunity (5).
Paper: The Perfect Storm: HLA Antibodies, Complement, FcγRs and Endothelium in Transplant Rejection. Kimberly A. Thomas, et al. Trends Mol Med. ;21(5):319-329. PMC4424065, F4
Pathway figure: Perfect Storm: HLA Antibodies, Complement, FcGRs and Endothelium in Transplant Rejection
